MNXR139862: reaction in the MetaNetX namespace

Reaction: 2-Amino-5-epi-valiolone (MNXM164105) = 2-Keto-5-epi-valiolone (MNXM164145)
Not balanced or not checked.

The same reaction in each source database:
- KEGG R11254: 2-Keto-5-epi-valiolone <=> 2-Amino-5-epi-valiolone
